# Butorphanol tartrate (JAN/USP)
KEGG drug D00837
Also called: Stadol (TN)

Properties
  Formula: C21H29NO2. C4H6O6
  Exact mass: 477.2363
  Mol weight: 477.55

Efficacy
  Analgesic, Antitussive, Opioid receptor agonist/antagonist

Targets
  OPRK1
  OPRM1

Pathways of the targets
  Neuroactive ligand-receptor interaction (hsa04080)

Class
  Neuropsychiatric agent
  DG01564  Opioid receptor agonist
  Analgesic
  DG01984  Opioid analgesics

Classification
  Anatomical Therapeutic Chemical (ATC) classification > N NERVOUS SYSTEM > N02 ANALGESICS > N02A OPIOIDS > N02AF Morphinan derivatives > N02AF01 Butorphanol
  USP drug classification > Analgesics > Opioid Analgesics, Short-acting > Butorphanol
  Drug groups > Neuropsychiatric agent > DG01564  Opioid receptor agonist > DG00821  Butorphanol
  Drug groups > Analgesic > DG01984  Opioid analgesics > DG00821  Butorphanol
  Target-based classification of drugs > G Protein-coupled receptors > Rhodopsin family > Opioid > OPRM1
  Target-based classification of drugs > G Protein-coupled receptors > Rhodopsin family > Opioid > OPRK1

Comment
  Opioid alkaloid, morphinan
  ATC code: N02AF01
  Chemical structure group: DG00821
  Product (DG00821): D00837<US>

Cross-references
  CAS: 58786-99-5
  PubChem: 7847902
  ChEBI: 3243
  LigandBox: D00837
  J-GLOBAL: J300.259D
